# Lrrc7 (leucine rich repeat containing 7)

Organism: Rattus norvegicus
Source: PhosphoSitePlus regulatory sites

Modified sites with a known effect (1):
- S1392 phosphorylation: IQTKGQRsMDGYPEQ | function: molecular association, regulation | protein binding: CAMK2A (disrupted) | PMID 11160423

Protein type: Cell adhesion
UniProt: P70587
